Organism: Mus musculus
Source: MouseCyc (gene list; steps from MetaCyc)

Steps:
1. parathion + H2O => 2 H+ + diethylthiophosphate + 4-nitrophenol (EC 3.1.8.1)
2. diethylthiophosphate + H2O => diethylphosphate + hydrogen sulfide (EC 3.13.1)

Genes (2): Pon2, Pon1

Pathway name: parathion degradation

Identifier: PARATHION-DEGRADATION-PWY
Pathway class: Aromatic Compound Degradation
Expected taxonomic range: Bacteria
Key reactions: parathion hydrolase
References: PMID 255328, 2555328, 16987656, 3202637, 2541058, 16039612, 2834339, 3015022, 2541658, 8005, 9901, 42449, 4727806, 16347763, 12732518

Summary (from the reference record of this pathway):
General Background

Organophosphate pesticides such as parathion and methyl parathion have been used extensively as insecticides, fungicides, and herbicides. Parathion, which is a cholinesterase inhibitor (see EC 3.1.1.7 and 3.1.1.8 for cholinesterases), is extremely toxic to most animals including humans (in which LD50 is 5 to 10 mg/kg), and may cause death by inducing respiratory failure. The use of Parathion is banned in many countries due to its toxicity and pollutant properties.

About This Pathway

Some bacterial strains are able to degrade parathion and related compounds. A mixed culture of at least 9 isolates was able to grow on parathion as a sole carbon and energy source [PMID 8005, 9901], although so far no single organism was shown to use parathion as the sole carbon source [PMID 16039612, 4727806].

Two organisms that have been studied in detail are Sphingobium fuliginis [PMID 4727806] and Brevundimonas diminuta [PMID 2555328]. In both cases parathion degradation starts with the hydrolysis of parathion to 4-nitrophenol and diethylthiophosphate, followed by a second hydrolysis of diethylthiophosphate to diethylphosphate [PMID 8005]. In these organisms, 4-nitrophenol (PNP) was not degraded further, and was released into the environment. The rate of this enzymatic hydrolysis was more than 2000 fold faster than the chemical reaction, as catalyzed by 0.1N sodium hydroxide [PMID 9901]. This initial hydrolysis of parathion reduces the toxicity by nearly 120-fold [PMID 42449].

The key enzyme in parathion degradation is parathion hydrolase, which has been described in a variety of bacteria. In the bacteria Sphingobium fuliginis and Brevundimonas diminuta the enzyme is encoded by related opd plasmid-borne genes [PMID 3015022, 2834339, 3202637, 12732518]. Similar enzymes have been purified from additional organisms, and are apparently encoded by genes non-related to the opd genes [PMID 2541658]. Parathion hydrolases often have broad substrate range, broad temperature and pH optima, and high stability [PMID 255328, 2541058].

Both products of this pathway, 4-nitrophenol and diethylthiophosphate, can be degraded by microorganisms. Two pathways of 4-nitrophenol degradation have been described (see 4-nitrophenol degradation I and 4-nitrophenol degradation II), and the degradation of diethylthiophosphate has been described in several mixed cultures [PMID 16347763, 16987656]. However, the exact nature of this degradation pathway is not known yet.

It should be mentioned that in the case of the related compound methyl parathion, complete mineralization by a single organism has been reported several times. For more details, see methyl parathion degradation.

This pathway was curated based on a pathway curated in the UM-BBD database [Cornett97].
